malonate decarboxylase beta subunit (mdcD, PA0211)

Organism: Pseudomonas aeruginosa PAO1
Location: Cytoplasmic
General function: carbon utilization, cellular catabolic process
Specific function: ligase activity

Reactions
PAMDB001633 => PAMDB000568

Gene Ontology
Function: ligase activity
Process: carbon utilization; cellular catabolic process